Heme/Hemoglobin uptake outer membrane receptor PhuR precursor Haem/Haemoglobin uptake outer membrane receptor PhuR precursor (phuR, PA4710)

Organism: Pseudomonas aeruginosa PAO1
Location: Outer Membrane
General function: transport, heme transport
Specific function: receptor activity, transporter activity, heme transporter activity

Gene Ontology:
Component: outer membrane; membrane
Function: receptor activity; transporter activity; heme transporter activity
Process: transport; heme transport